9 reactions in ModelSEED biochemistry, ordered through shared intermediates.

1. 2-Chloro-5-oxo-2,5-dihydrofuran-2-acetate <=> H+ + 3-Chloro-cis,cis-muconate
  2-Chloro-2,5-dihydro-5-oxofuran-2-acetate lyase (decyclizing), rxn02970; EC 5.5.1.7
2. 2-Chloro-5-oxo-2,5-dihydrofuran-2-acetate <=> CO2 + Cl- + Protoanemonin
  RXN-9869.c, rxn25899
3. NADH + O2 + 2 H+ + 4-chlorosalicylate => H2O + NAD + CO2 + 4-Chlorocatechol
  4-chlorosalicylate monooxygenase, rxn25932; EC 1.14.13.1
4. O2 + 4-Chlorocatechol => 2 H+ + 3-Chloro-cis,cis-muconate
  R04258, rxn02969; EC 1.13.11.1
5. H2O + 2-Chloro-5-oxo-2,5-dihydrofuran-2-acetate <=> 2 H+ + Cl- + Maleylacetate
  RXN-9913.c, rxn25933
6. NADH + H+ + Maleylacetate => NAD + 3-Oxoadipate
  3-oxoadipate:NAD+ oxidoreductase, rxn02141; EC 1.3.1.32; dG'0 -15.5 +/- 0.4 kcal/mol (eQuilibrator)
7. 3-Oxoadipate + NAD-P-OR-NOP <=> H+ + Maleylacetate + NADH-P-OR-NOP
  maleylacetate reductase, rxn20159; EC 1.3.1.32
8. NADPH + H+ + Maleylacetate => NADP + 3-Oxoadipate
  3-oxoadipate:NADP+ oxidoreductase, rxn02142; EC 1.3.1.32; dG'0 -15.5 +/- 0.4 kcal/mol (eQuilibrator)
9. NADH + O2 + 2 H+ + 5-chlorosalicylate => H2O + NAD + CO2 + 4-Chlorocatechol
  5-chlorosalicylate 1-monooxygenase, rxn25934; EC 1.14.13.1

Name of this MetaCyc pathway: chlorosalicylate degradation
Classes: Chloroaromatic Compound Degradation; Chlorinated Compound Degradation; Aromatic Compound Degradation; Degradation/Utilization/Assimilation